Dmrta1 (MGI:MGI:2653627)
Organism: Mus musculus
Type: Gene Ontology causal activity model

Annotated activities:
- Dmrta1 has identical protein binding; input Dmrta1 [PMID 17605809]
- Dmrta1 acts causally upstream of or within ovarian follicle development (results in development of ovary) [PMID 16982677]
- Dmrta1 acts causally upstream of or within male mating behavior [PMID 16982677]
- Dmrta1 has sequence-specific DNA binding [PMID 17605809]